Kinase or kinase group: SRC
Species: Drosophila melanogaster
Database: Phospho.ELM

Substrates and sites (1):
- Src64B (Src oncogene at 64B): Y434 GLARVIADDEYCPKQGSRFPV; PMID 1281305
